MNXR170322: reaction in the MetaNetX namespace

Reaction: decanoyl-CoA + 2-oxoglutarate + O2 = CO2 + succinate + 2-hydroxydecanoyl-CoA
Mass and charge balanced.
Compounds:
- decanoyl-CoA (MNXM1092836; chebi:61430), C31H50N7O17P3S, charge -4, SMILES CCCCCCCCCC(=O)SCCNC(=O)CCNC(=O)[C@H](O)C(C)(C)COP(=O)([O-])OP(=O)([O-])OC[C@H]1O[C@@H](N2C=NC3=C2N=CN=C3N)[C@H](O)[C@@H]1OP(=O)([O-])[O-]
- 2-oxoglutarate (MNXM1368744; chebi:16810), C5H4O5, charge -2, SMILES O=C([O-])CCC(=O)C(=O)[O-]
- O2 (MNXM735438; chebi:15379), O2, charge 0, SMILES O=O
- CO2 (MNXM13; chebi:16526), CO2, charge 0, SMILES O=C=O
- succinate (MNXM25; chebi:30031), C4H4O4, charge -2, SMILES O=C([O-])CCC(=O)[O-]
- 2-hydroxydecanoyl-CoA (MNXM745475; chebi:138292), C31H50N7O18P3S, charge -4, SMILES CCCCCCCCC(O)C(=O)SCCNC(=O)CCNC(=O)[C@H](O)C(C)(C)COP(=O)([O-])OP(=O)([O-])OC[C@H]1O[C@@H](N2C=NC3=C2N=CN=C3N)[C@H](O)[C@@H]1OP(=O)([O-])[O-]

The same reaction in each source database:
- Rhea 54604: decanoyl-CoA + 2-oxoglutarate + O2 = 2-hydroxydecanoyl-CoA + succinate + CO2
